A lipid-related gene of Macaca mulatta (LIPID MAPS Proteome Database).

EC Number: 2.7.1.107
Catalytic Activity: ATP + 1,2-diacyl-sn-glycerol = ADP + 1,2- diacyl-sn-glycerol 3-phosphate.
Similarity: Belongs to the eukaryotic diacylglycerol kinase family.
Similarity: Contains 1 DAGKc domain.
Similarity: Contains 2 EF-hand domains.
Similarity: Contains 2 phorbol-ester/DAG-type zinc fingers.
KEGG pathways: Glycerolipid metabolism; Glycerophospholipid metabolism; Metabolic pathways; Phosphatidylinositol signaling system
GO function: ATP binding (IEA); calcium ion binding (IEA); diacylglycerol kinase activity (IEA); NAD+ kinase activity (IEA); phospholipid binding (IEA)
GO process: intracellular signal transduction (IEA); protein kinase C-activating G-protein coupled receptor signaling pathway (IEA)
GO component: cytosol (IEA); plasma membrane (IEA)
Domains: ATP-NAD kinase-like domain; Diacylglycerol kinase type I, N-terminal; Diacylglycerol kinase, accessory domain; Diacylglycerol kinase, catalytic domain; EF-Hand 1, calcium-binding site; EF-hand domain; EF-hand domain pair; Protein kinase C-like, phorbol ester/diacylglycerol-binding domain

This is DGKA, diacylglycerol kinase, alpha 80kDa (Macaca mulatta).